Reaction: 7-chloroindole-3-pyruvate imine dimer + 2 H2O = H2O2 + 2 3-(7-chloroindol-3-yl)-2-iminopropanoate
Mass and charge balanced.

The same reaction in each source database:
- MetaCyc: 2 3-(7-chloroindol-3-yl)-2-iminopropanoate + hydrogen peroxide => 3,4-bis(7-chloro-1H-indol-3-yl)-2,5-diiminohexanedioate + 2 H2O
- ModelSEED: H2O2 + 2 2-Imino-3-(7-chloroindol-3-yl)propanoate = 2 H2O + 3,4-bis(7-chloro-1H-indol-3-yl)-2,5-diiminohexanedioate

Names: dichlorochromopyrrolate synthase
EC numbers: 1.21.98.2 (dichlorochromopyrrolate synthase)
Source identifiers: MetaCyc RXN-16966, ModelSEED rxn46667
MetaNetX MNXR120541
